Organism: Rhizobium sp. NGR234
Source: RegPrecise 3
Regulator type: RNA regulatory element
Size: 1 genes in 1 operons
Method: comparative genomics reconstruction; positions are relative to the first gene's start codon

Regulated operons:
Operon ykkc
  Element: GATGCAGACGGCTGC... at -75 (score 19.2)
  ykkc (NGR_c12200): Quaternary ammonium compound-resistance protein sugE

Regulon: mini-ykkC regulon
Biological process: Multidrug resistance
Regulator family: RF01068
Regulog: mini-ykkC - Rhizobiales
